Pathway figure: Transcriptome analysis revealed gene regulatory network involved in PEG-induced drought stress in Tartary buckwheat (Fagopyrum Tararicum)
Paper: Transcriptome analysis revealed gene regulatory network involved in PEG-induced drought stress in Tartary buckwheat (Fagopyrum Tararicum). Juan Huang, et al. PeerJ. 2021;9:e11136. PMC8019315, F10

Caption: Modified from previous studies (; ; ). Blue and pink rounded boxes represent genes in the ABA-dependent and ABA-independent pathway, respectively. Rounded boxes with no border indicate genes were consistent with the reported studies, whereas rounded boxes with red dotted lines indicate genes reported in previous studies were not identified in our study.
